GPATCH4: innate immunity interactions
Curated in InnateDB. Organism: Homo sapiens.

RNF2 interacts with GPATCH4 (physical association). coimmunoprecipitation, epithelial cell, prostate gland, PMID 24457600; affinity chromatography technology, PMID 24457600